Organism: Microcystis aeruginosa (strain NIES-843 / IAM M-2473)

Member: Cobyric acid synthase, gene cobQ (MAE_57120), UniProt B0JHX2
  Function: Catalyzes amidations at positions B, D, E, and G on adenosylcobyrinic A,C-diamide. NH(2) groups are provided by glutamine, and one molecule of ATP is hydrogenolyzed for each amidation.
  Evidence for the pathway: by sequence model

Pathway: adenosylcobalamin biosynthesis (cofactor biosynthesis) in Microcystis aeruginosa (strain NIES-843 / IAM M-2473).
